Pathway: protoheme biosynthesis
Organism: Salmonella heidelberg (strain SL476)

Class: Porphyrin-containing compound metabolism

Sub-pathway: protoheme from protoporphyrin-IX
Step 1 of 1: Ferrochelatase, gene hemH (SeHA_C0595), UniProt B4T9I3, EC 4.98.1.1
  heme b + 2 H(+) = protoporphyrin IX + Fe(2+) [RHEA:22584]
  Location: Cytoplasm
  Function: Catalyzes the ferrous insertion into protoporphyrin IX.
  Evidence for the pathway: by sequence model
